(2E)-2-propylpent-2-enoyl-CoA (cpd39108) in ModelSEED biochemistry

formula C29H44N7O17P3S, charge -4; SMILES CC/C=C(\CCC)C(=O)SCCNC(=O)CCNC(=O)[C@H](O)C(C)(C)COP(=O)([O-])OP(=O)([O-])OC[C@H]1O[C@@H](n2cnc3c(N)ncnc32)[C@H](O)[C@@H]1OP(=O)([O-])[O-]; InChIKey HEDYLZWFAMEVGS-YKJSIDGYSA-J

Synonyms: (2E)-valpro-2-enyl-CoA

MetaCyc CPD-23631; ChEBI 156458

Formed in:
- H+ + valproyl-CoA + oxidized [electron-transfer flavoprotein] <=> Reduced electron-transferring flavoprotein + (2E)-2-propylpent-2-enoyl-CoA (rxn55844)
- ETF-Oxidized + valproyl-CoA <=> ETF-Reduced + (2E)-2-propylpent-2-enoyl-CoA (rxn57896)
- (3S)-3-hydroxy-2-propylpentanoyl-CoA <=> H2O + (2E)-2-propylpent-2-enoyl-CoA (rxn59531)